# Apelin signaling pathway - Homo sapiens (human)
KEGG pathway hsa04371
Organism: Homo sapiens (human) (Eukaryotes > Animals > Mammals > Primates)
Class: Environmental Information Processing > Signal transduction

Apelin is an endogenous peptide capable of binding the apelin receptor (APJ), which was originally described as an orphan G-protein-coupled receptor. Apelin and APJ are widely expressed in various tissues and organ systems. They are implicated in different key physiological processes such as angiogenesis, cardiovascular functions, cell proliferation and energy metabolism regulation. On the other hand, this ligand receptor couple is also involved in several pathologies including diabetes, obesity, cardiovascular disease and cancer.

[Interactions and regulation]
* The complex of NOTCH3 + JAG1 induces expression of CCND1.
* APELA/APLN activates APLNR.
* APELA/APLN represses expression of TGFBR1 and SERPINE1.
* APLNR binds GNB5 group (GNB5, GNAI1, GNAI2, GNAI3, GNB1, GNB2, GNB3, GNG3, GNG4, GNG5, GNG7, GNG10, GNG11, GNGT1, GNGT2, GNG13, GNG2, GNG12, GNB4, GNG8), GNAQ group (GNB5, GNAQ, GNB1, GNB2, GNB3, GNG3, GNG4, GNG5, GNG7, GNG10, GNG11, GNGT1, GNGT2, GNG13, GNG2, GNG12, GNB4, GNG8) and GNA13 group (GNA13, GNB5, GNB1, GNB2, GNB3, GNG3, GNG4, GNG5, GNG7, GNG10, GNG11, GNGT1, GNGT2, GNG13, GNG2, GNG12, GNB4, GNG8).
* APLNR indirectly induces expression of PIK3R4/PIK3C3.
* GNB5 group activates PIK3R6/PIK3R5/PIK3CG and PRKCE.
* GNB5 group inhibits ADCY1 group (ADCY1, ADCY2, ADCY3, ADCY5, ADCY6, ADCY7, ADCY8, ADCY9, ADCY4, ADCY10).
* PRKCE activates RRAS2 group (RRAS2, MRAS, HRAS, KRAS, NRAS, RRAS), SLC9A1 and MYLK4 group (MYLK4, MYLK, MYLK2, MYLK3).
* MYLK4 group activates MYL2/MYL3/MYL4 by phosphorylation.
* RRAS2 group activates RAF1.
* RAF1 activates MAP2K1/MAP2K2 by phosphorylation.
* MAP2K1/MAP2K2 activates MAPK1/MAPK3 by phosphorylation.
* MAPK1/MAPK3 activates RPS6KB1/RPS6KB2 by phosphorylation.
* MAPK1/MAPK3 activates SLC9A1.
* RPS6KB1/RPS6KB2 activates RPS6.
* ADCY1 group activates 3',5'-Cyclic AMP.
* 3',5'-Cyclic AMP activates PRKACA/PRKACB/PRKACG.
* PRKACA/PRKACB/PRKACG activates LIPE by phosphorylation.
* PIK3R6/PIK3R5/PIK3CG acts indirectly on AKT3/AKT1/AKT2 (phosphorylation).
* AKT3/AKT1/AKT2 activates NOS1/NOS2/NOS3, MAPK1/MAPK3 and PDE3B by phosphorylation.
* AKT3/AKT1/AKT2 indirectly activates MTOR.
* NOS1/NOS2/NOS3 activates Nitric oxide.
* MTOR activates RPS6KB1/RPS6KB2 by phosphorylation.
* MAPK1/MAPK3 activates RPS6KB1/RPS6KB2.
* MAPK1/MAPK3 induces expression of EGR1 and JAG1.
* JAG1 binds NOTCH3.
* EGR1 induces expression of SPP1.
* PDE3B inhibits 3',5'-Cyclic AMP.
* GNAQ group activates PRKAG2 group (PRKAG2, PRKAG3, PRKAA1, PRKAA2, PRKAB1, PRKAB2, PRKAG1), RRAS2 group and PLCB1 group (PLCB1, PLCB2, PLCB3, PLCB4).
* PLCB1 group activates D-myo-Inositol 1,4,5-trisphosphate and Diacylglycerol.
* Diacylglycerol activates PRKCE.
* D-myo-Inositol 1,4,5-trisphosphate activates ITPR1/ITPR2/ITPR3 and RYR1/RYR2/RYR3.
* RYR1/RYR2/RYR3 activates Calcium cation.
* Calcium cation activates CALML6 group (CALML6, CALML5, CALM1, CALM2, CALM3, CALML3, CALML4).
* CALML6 group activates MYLK4 group and NOS1/NOS2/NOS3.
* PRKAG2 group induces expression of PLIN1.
* PRKAG2 group indirectly induces expression of PPARGC1A and KLF2.
* PRKAG2 group indirectly represses expression of SPHK2/SPHK1.
* PPARGC1A induces expression of UCP1, NRF1 and TFAM.
* KLF2 induces expression of NOS1/NOS2/NOS3.
* SPHK2/SPHK1 activates Sphingosine 1-phosphate.
* PIK3R4/PIK3C3 binds BECN2/BECN1.
* BECN2/BECN1 activates MAP1LC3C group (MAP1LC3C, MAP1LC3B2, MAP1LC3B, MAP1LC3A).
* GNA13 group indirectly activates CAMK4.
* CAMK4 inhibits HDAC5/HDAC4 by phosphorylation.
* HDAC5/HDAC4 represses expression of MEF2B group (MEF2B, MEF2A, MEF2C, MEF2D, BORCS8-MEF2B).
* MEF2B group induces expression of KLF2.
* TGFBR1 activates SMAD2/SMAD3.
* SMAD2/SMAD3 binds SMAD4.
* SERPINE1 inhibits PLAT.
* PLAT inhibits Fibrin.
* The complex of SMAD4 + SMAD2/SMAD3 induces expression of SPHK2/SPHK1, ACTA2 and CCN2.
* The complex of SMAD4 + SMAD2/SMAD3 represses expression of CDH1.
* AGTR1 activates SERPINE1.

[Genes]
* AKT3 (10000): AKT serine/threonine kinase 3 [K04456; EC 2.7.11.1]
* HDAC5 (10014): histone deacetylase 5 [K11406; EC 3.5.1.98]
* MEF2B (100271849): myocyte enhancer factor 2B [K09261]
* APELA (100506013): apelin receptor early endogenous ligand [K25355]
* KLF2 (10365): KLF transcription factor 2 [K17845]
* GNA13 (10672): G protein subunit alpha 13 [K04639]
* GNB5 (10681): G protein subunit beta 5 [K04539]
* ADCY1 (107): adenylate cyclase 1 [K08041; EC 4.6.1.1]
* ADCY2 (108): adenylate cyclase 2 [K08042; EC 4.6.1.1]
* PPARGC1A (10891): PPARG coactivator 1 alpha [K07202]
* ADCY3 (109): adenylate cyclase 3 [K08043; EC 4.6.1.1]
* ADCY5 (111): adenylate cyclase 5 [K08045; EC 4.6.1.1]
* ADCY6 (112): adenylate cyclase 6 [K08046; EC 4.6.1.1]
* ADCY7 (113): adenylate cyclase 7 [K08047; EC 4.6.1.1]
* ADCY8 (114): adenylate cyclase 8 [K08048; EC 4.6.1.1]
* ADCY9 (115): adenylate cyclase 9 [K08049; EC 4.6.1.1]
* PIK3R6 (146850): phosphoinositide-3-kinase regulatory subunit 6 [K21290]
* CCN2 (1490): cellular communication network factor 2 [K06827]
* CALML6 (163688): calmodulin like 6 [K02183]
* JAG1 (182): jagged canonical Notch ligand 1 [K06052]
* AGTR1 (185): angiotensin II receptor type 1 [K04166]
* APLNR (187): apelin receptor [K04174]
* EGR1 (1958): early growth response 1 [K09203]
* ADCY4 (196883): adenylate cyclase 4 [K08044; EC 4.6.1.1]
* AKT1 (207): AKT serine/threonine kinase 1 [K04456; EC 2.7.11.1]
* AKT2 (208): AKT serine/threonine kinase 2 [K04456; EC 2.7.11.1]
* RRAS2 (22800): RAS related 2 [K07830]
* MRAS (22808): muscle RAS oncogene homolog [K07831]
* PLCB1 (23236): phospholipase C beta 1 [K05858; EC 3.1.4.11]
* PIK3R5 (23533): phosphoinositide-3-kinase regulatory subunit 5 [K21290]
* MTOR (2475): mechanistic target of rapamycin kinase [K07203; EC 2.7.11.1]
* GNAI1 (2770): G protein subunit alpha i1 [K04630]
* GNAI2 (2771): G protein subunit alpha i2 [K04630]
* GNAI3 (2773): G protein subunit alpha i3 [K04630]
* GNAQ (2776): G protein subunit alpha q [K04634]
* GNB1 (2782): G protein subunit beta 1 [K04536]
* GNB2 (2783): G protein subunit beta 2 [K04537]
* GNB3 (2784): G protein subunit beta 3 [K07825]
* GNG3 (2785): G protein subunit gamma 3 [K04540]
* GNG4 (2786): G protein subunit gamma 4 [K04541]
* GNG5 (2787): G protein subunit gamma 5 [K04542]
* GNG7 (2788): G protein subunit gamma 7 [K04543]
* GNG10 (2790): G protein subunit gamma 10 [K04545]
* GNG11 (2791): G protein subunit gamma 11 [K04546]
* GNGT1 (2792): G protein subunit gamma transducin 1 [K04548]
* GNGT2 (2793): G protein subunit gamma transducin 2 [K04549]
* PIK3R4 (30849): phosphoinositide-3-kinase regulatory subunit 4 [K08333; EC 2.7.11.1]
* HRAS (3265): HRas proto-oncogene, GTPase [K02833]
* MYLK4 (340156): myosin light chain kinase family member 4 [K00907; EC 2.7.11.18]
* ITPR1 (3708): inositol 1,4,5-trisphosphate receptor type 1 [K04958]
* ITPR2 (3709): inositol 1,4,5-trisphosphate receptor type 2 [K04959]
* ITPR3 (3710): inositol 1,4,5-trisphosphate receptor type 3 [K04960]
* KRAS (3845): KRAS proto-oncogene, GTPase [K07827]
* MAP1LC3BP1 (392288): microtubule associated protein 1 light chain 3 beta pseudogene 1 [K10435]
* LIPE (3991): lipase E, hormone sensitive type [K07188; EC 3.1.1.79]
* SMAD2 (4087): SMAD family member 2 [K04500]
* SMAD3 (4088): SMAD family member 3 [K04500, K23605]
* SMAD4 (4089): SMAD family member 4 [K04501]
* MEF2A (4205): myocyte enhancer factor 2A [K09260]
* BORCS8-MEF2B (4207): BORCS8-MEF2B readthrough [K09261]
* MEF2C (4208): myocyte enhancer factor 2C [K04454]
* MEF2D (4209): myocyte enhancer factor 2D [K09262]
* MAP1LC3C (440738): microtubule associated protein 1 light chain 3 gamma [K10435]
* BECN2 (441925): beclin 2 [K08334]
* MYL2 (4633): myosin light chain 2 [K10351]
* MYL3 (4634): myosin light chain 3 [K12749]
* MYL4 (4635): myosin light chain 4 [K12750]
* MYLK (4638): myosin light chain kinase [K00907; EC 2.7.11.18]
* NOS1 (4842): nitric oxide synthase 1 [K13240; EC 1.14.13.39]
* NOS2 (4843): nitric oxide synthase 2 [K13241; EC 1.14.13.39]
* NOS3 (4846): nitric oxide synthase 3 [K13242; EC 1.14.13.39]
* NOTCH3 (4854): notch receptor 3 [K20995]
* NRAS (4893): NRAS proto-oncogene, GTPase [K07828]
* NRF1 (4899): nuclear respiratory factor 1 [K11831]
* SERPINE1 (5054): serpin family E member 1 [K03982]
* PDE3B (5140): phosphodiesterase 3B [K13296; EC 3.1.4.17]
* PRKAG2 (51422): protein kinase AMP-activated non-catalytic subunit gamma 2 [K07200]
* GNG13 (51764): G protein subunit gamma 13 [K04547]
* CALML5 (51806): calmodulin like 5 [K02183]
* PIK3C3 (5289): phosphatidylinositol 3-kinase catalytic subunit type 3 [K00914; EC 2.7.1.137]
* PIK3CG (5294): phosphatidylinositol-4,5-bisphosphate 3-kinase catalytic subunit gamma [K21289; EC 2.7.1.153]
* PLAT (5327): plasminogen activator, tissue type [K01343; EC 3.4.21.68]
* PLCB2 (5330): phospholipase C beta 2 [K05858; EC 3.1.4.11]
* PLCB3 (5331): phospholipase C beta 3 [K05858; EC 3.1.4.11]
* PLCB4 (5332): phospholipase C beta 4 [K05858; EC 3.1.4.11]
* PLIN1 (5346): perilipin 1 [K08768]
* PRKAG3 (53632): protein kinase AMP-activated non-catalytic subunit gamma 3 [K07200]
* GNG2 (54331): G protein subunit gamma 2 [K07826]
* PRKAA1 (5562): protein kinase AMP-activated catalytic subunit alpha 1 [K07198; EC 2.7.11.31]
* PRKAA2 (5563): protein kinase AMP-activated catalytic subunit alpha 2 [K07198; EC 2.7.11.31]
* PRKAB1 (5564): protein kinase AMP-activated non-catalytic subunit beta 1 [K07199]
* PRKAB2 (5565): protein kinase AMP-activated non-catalytic subunit beta 2 [K07199]
* PRKACA (5566): protein kinase cAMP-activated catalytic subunit alpha [K04345; EC 2.7.11.11]
* PRKACB (5567): protein kinase cAMP-activated catalytic subunit beta [K04345; EC 2.7.11.11]
* PRKACG (5568): protein kinase cAMP-activated catalytic subunit gamma [K04345; EC 2.7.11.11]
* PRKAG1 (5571): protein kinase AMP-activated non-catalytic subunit gamma 1 [K07200]
* PRKCE (5581): protein kinase C epsilon [K18050; EC 2.7.11.13]
* ADCY10 (55811): adenylate cyclase 10 [K11265; EC 4.6.1.1]
* MAPK1 (5594): mitogen-activated protein kinase 1 [K04371; EC 2.7.11.24]
* MAPK3 (5595): mitogen-activated protein kinase 3 [K04371; EC 2.7.11.24]
* GNG12 (55970): G protein subunit gamma 12 [K04347]
* MAP2K1 (5604): mitogen-activated protein kinase kinase 1 [K04368; EC 2.7.12.2]
* MAP2K2 (5605): mitogen-activated protein kinase kinase 2 [K04369; EC 2.7.12.2]
* SPHK2 (56848): sphingosine kinase 2 [K04718; EC 2.7.1.91]
* RAF1 (5894): Raf-1 proto-oncogene, serine/threonine kinase [K04366; EC 2.7.11.1]
* ACTA2 (59): actin alpha 2, smooth muscle [K12313]
* GNB4 (59345): G protein subunit beta 4 [K04538]
* CCND1 (595): cyclin D1 [K04503]
* RPS6 (6194): ribosomal protein S6 [K02991]
* RPS6KB1 (6198): ribosomal protein S6 kinase B1 [K04688; EC 2.7.11.1]
* RPS6KB2 (6199): ribosomal protein S6 kinase B2 [K04688; EC 2.7.11.1]
* RRAS (6237): RAS related [K07829]
* RYR1 (6261): ryanodine receptor 1 [K04961]
* RYR2 (6262): ryanodine receptor 2 [K04962]
* RYR3 (6263): ryanodine receptor 3 [K04963]
* MAP1LC3B2 (643246): microtubule associated protein 1 light chain 3 beta 2 [K10435]
* SLC8A2 (6543): solute carrier family 8 member A2 [K05849]
* SLC8A1 (6546): solute carrier family 8 member A1 [K05849]
* SLC8A3 (6547): solute carrier family 8 member A3 [K05849]
* SLC9A1 (6548): solute carrier family 9 member A1 [K05742]
* SPP1 (6696): secreted phosphoprotein 1 [K06250]
* TFAM (7019): transcription factor A, mitochondrial [K11830]
* TGFBR1 (7046): transforming growth factor beta receptor 1 [K04674; EC 2.7.11.30]
* UCP1 (7350): uncoupling protein 1 [K08769]
* CALM1 (801): calmodulin 1 [K02183]
* CALM2 (805): calmodulin 2 [K02183]
* CALM3 (808): calmodulin 3 [K02183]
* CALML3 (810): calmodulin like 3 [K02183]
* CAMK4 (814): calcium/calmodulin dependent protein kinase IV [K05869; EC 2.7.11.17]
* MAP1LC3B (81631): microtubule associated protein 1 light chain 3 beta [K10435]
* MAP1LC3A (84557): microtubule associated protein 1 light chain 3 alpha [K10435]
* MYLK2 (85366): myosin light chain kinase 2 [K00907; EC 2.7.11.18]
* BECN1 (8678): beclin 1 [K08334]
* APLN (8862): apelin [K05225]
* SPHK1 (8877): sphingosine kinase 1 [K04718; EC 2.7.1.91]
* MYLK3 (91807): myosin light chain kinase 3 [K00907; EC 2.7.11.18]
* CALML4 (91860): calmodulin like 4 [K02183]
* GNG8 (94235): G protein subunit gamma 8 [K04544]
* HDAC4 (9759): histone deacetylase 4 [K11406; EC 3.5.1.98]
* CDH1 (999): cadherin 1 [K05689]

[Compounds on the reference map, across all species]
Calcium cation; H+; Diacylglycerol; Fibrin; Nitric oxide; 3',5'-Cyclic AMP; D-myo-Inositol 1,4,5-trisphosphate; Sodium cation; Sphingosine 1-phosphate

[Drugs]
* Inamrinone (USP); Milrinone (JAN/USP/INN); Pimobendan (JAN/USAN/INN); Bucladesine sodium (JAN); Colforsin daropate hydrochloride (JAN); Inamrinone ethylenelactate; Milrinone lactate; Enoximone (USAN/INN); Imazodan hydrochloride (USAN); Indolidan (USAN/INN); Isomazole hydrochloride (USAN); Levosimendan (USAN/INN); Lixazinone sulfate (USAN); Bucladesine (INN); Pamrevlumab (USAN/INN)

[Related pathways]
* MAPK signaling pathway; Calcium signaling pathway; Autophagy - animal; mTOR signaling pathway; PI3K-Akt signaling pathway; AMPK signaling pathway; Vascular smooth muscle contraction; Tight junction; Regulation of lipolysis in adipocytes

[References]
* Yang P et al. Apelin, Elabela/Toddler, and biased agonists as novel therapeutic agents in the cardiovascular system. Trends Pharmacol Sci 36:560-7 (2015) doi:10.1016/j.tips.2015.06.002
* Andersen CU et al. Apelin and pulmonary hypertension. Pulm Circ 1:334-46 (2011) doi:10.4103/2045-8932.87299
* Chapman NA et al. The apelin receptor: physiology, pathology, cell signalling, and ligand modulation of a peptide-activated class A GPCR. Biochem Cell Biol 92:431-40 (2014) doi:10.1139/bcb-2014-0072
* Japp AG and Newby DE. The apelin-APJ system in heart failure: pathophysiologic relevance and therapeutic potential. Biochem Pharmacol 75:1882-92 (2008) doi:10.1016/j.bcp.2007.12.015
* Folino A et al. Effects of apelin on the cardiovascular system. Heart Fail Rev 20:505-18 (2015) doi:10.1007/s10741-015-9475-x
* O'Carroll AM et al. The apelin receptor APJ: journey from an orphan to a multifaceted regulator of homeostasis. J Endocrinol 219:R13-35 (2013) doi:10.1530/JOE-13-0227
* Liu QF et al. Apelin-13-induced proliferation and migration induced of rat vascular smooth muscle cells is mediated by the upregulation of Egr-1. Biochem Biophys Res Commun 439:235-40 (2013) doi:10.1016/j.bbrc.2013.08.051
* Novakova V et al. Apelinergic system in endothelial cells and its role in angiogenesis in myocardial ischemia. Vascul Pharmacol 76:1-10 (2016) doi:10.1016/j.vph.2015.08.005
* Castan-Laurell I et al. Apelin, diabetes, and obesity. Endocrine 40:1-9 (2011) doi:10.1007/s12020-011-9507-9
* Li L et al. Jagged-1/Notch3 signaling transduction pathway is involved in apelin-13-induced vascular smooth muscle cells proliferation. Acta Biochim Biophys Sin (Shanghai) 45:875-81 (2013) doi:10.1093/abbs/gmt085
* Wu D et al. Apelin/APJ system: a promising therapy target for hypertension. Mol Biol Rep 41:6691-703 (2014) doi:10.1007/s11033-014-3552-4
* Liu C et al. PI3K/Akt signaling transduction pathway is involved in rat vascular smooth muscle cell proliferation induced by apelin-13. Acta Biochim Biophys Sin (Shanghai) 42:396-402 (2010) doi:10.1093/abbs/gmq035
* Xie F et al. Apelin-13 promotes cardiomyocyte hypertrophy via PI3K-Akt-ERK1/2-p70S6K and PI3K-induced autophagy. Acta Biochim Biophys Sin (Shanghai) 47:969-80 (2015) doi:10.1093/abbs/gmv111
* Lu L et al. Apelin/APJ system: A bifunctional target for cardiac hypertrophy. Int J Cardiol 230:164-170 (2017) doi:10.1016/j.ijcard.2016.11.215
* Carmen GY and Victor SM. Signalling mechanisms regulating lipolysis. Cell Signal 18:401-8 (2006) doi:10.1016/j.cellsig.2005.08.009
* Hu H et al. Apelin/APJ system as a therapeutic target in diabetes and its complications. Mol Genet Metab 119:20-7 (2016) doi:10.1016/j.ymgme.2016.07.012
* Bertrand C et al. Apelin and energy metabolism. Front Physiol 6:115 (2015) doi:10.3389/fphys.2015.00115
* Yao F et al. Apelin-13 impedes foam cell formation by activating Class III PI3K/Beclin-1-mediated autophagic pathway. Biochem Biophys Res Commun 466:637-43 (2015) doi:10.1016/j.bbrc.2015.09.045
* Than A et al. Apelin inhibits adipogenesis and lipolysis through distinct molecular pathways. Mol Cell Endocrinol 362:227-41 (2012) doi:10.1016/j.mce.2012.07.002
* Yu XH et al. Apelin and its receptor APJ in cardiovascular diseases. Clin Chim Acta 428:1-8 (2014) doi:10.1016/j.cca.2013.09.001
* Than A et al. Apelin Enhances Brown Adipogenesis and Browning of White Adipocytes. J Biol Chem 290:14679-91 (2015) doi:10.1074/jbc.M115.643817
* Fu J et al. Molecular pathways regulating the formation of brown-like adipocytes in white adipose tissue. Diabetes Metab Res Rev 31:433-52 (2015) doi:10.1002/dmrr.2600
* Aharoni-Simon M et al. Fatty liver is associated with impaired activity of PPARgamma-coactivator 1alpha (PGC1alpha) and mitochondrial biogenesis in mice. Lab Invest 91:1018-28 (2011) doi:10.1038/labinvest.2011.55
* McLean DL et al. Apelin/APJ signaling is a critical regulator of statin effects in vascular endothelial cells--brief report. Arterioscler Thromb Vasc Biol 32:2640-3 (2012) doi:10.1161/ATVBAHA.112.300317
* Pchejetski D et al. Apelin prevents cardiac fibroblast activation and collagen production through inhibition of sphingosine kinase 1. Eur Heart J 33:2360-9 (2012) doi:10.1093/eurheartj/ehr389
* Huang S et al. The apelin-APJ axis: A novel potential therapeutic target for organ fibrosis. Clin Chim Acta 456:81-8 (2016) doi:10.1016/j.cca.2016.02.025
* Liu G et al. Galpha13 regulates MEF2-dependent gene transcription in endothelial cells: role in angiogenesis. Angiogenesis 12:1-15 (2009) doi:10.1007/s10456-008-9123-3
* Kang Y et al. Apelin-APJ signaling is a critical regulator of endothelial MEF2 activation in cardiovascular development. Circ Res 113:22-31 (2013) doi:10.1161/CIRCRESAHA.113.301324
* Wang LY et al. The regulatory peptide apelin: a novel inhibitor of renal interstitial fibrosis. Amino Acids 46:2693-704 (2014) doi:10.1007/s00726-014-1826-8
* Zhou Y et al. MicroRNA-503 promotes angiotensin II-induced cardiac fibrosis by targeting Apelin-13. J Cell Mol Med 20:495-505 (2016) doi:10.1111/jcmm.12754
* Zhong JC et al. Targeting the apelin pathway as a novel therapeutic approach for cardiovascular diseases. Biochim Biophys Acta 1863:1942-1950 (2017) doi:10.1016/j.bbadis.2016.11.007
